sorting nexin-4
KEGG ortholog K17919
Symbol: SNX4

Pathways:
* Endocytosis (map04144)

Functional classification:
* KEGG Orthology (KO) > Brite Hierarchies > Protein families: genetic information processing > Membrane trafficking
* Membrane trafficking > SNARE > SNARE associated proteins > Others
* Membrane trafficking > Protein recycling > Rab GTPases and associated proteins > Rab4 associated proteins
* Membrane trafficking > Autophagy > Cytoplasm to vacuolar targeting (CVT) pathway > Other Cvt associated proteins

Genes in model organisms:
* Homo sapiens (human): SNX4
* Mus musculus (house mouse): Snx4
* Saccharomyces cerevisiae (budding yeast): SNX4
* Rattus norvegicus (rat): Snx4
* Danio rerio (zebrafish): snx4
* Schizosaccharomyces pombe (fission yeast): atg24

Cross-references:
* COG: COG5391
* TC: 3.A.34.1.1

References:
* Traer CJ et al. SNX4 coordinates endosomal sorting of TfnR with dynein-mediated transport into the endocytic recycling compartment. Nat Cell Biol 9:1370-80 (2007) doi:10.1038/ncb1656
